copb1 (ZFIN:ZDB-GENE-030219-38)
GO-CAM causal activity model. Organism: Danio rerio.

Annotated activities:
- copb1 acts causally upstream of or within notochord development [mutant phenotype: PMID 9007233]
- copb1 acts causally upstream of or within somite development [mutant phenotype: PMID 9007233]